Caption: Heat stress sensing and response mechanism during male gametophyte development. Elevated temperature stress is perceived by the pollen vegetative cell, which triggers Ca2+ flux, ROS accumulation in the cytosol and activation of the unfolded protein response (UPR) in the endoplasmic reticulum (ER). The UPR pathway has two arms: (a) the ER membrane‐localized RNA splicing factor IRE1 is involved in the unconventional splicing of bZIP60 pre‐mRNA, resulting in the expression of functional transcription factor; (b) the pair of ER membrane‐anchored TFs, bZIP17 and bZIP28, is released and relocated to the Golgi apparatus, cleaved by S1P and S2P proteases, and transported to the nucleus. In the nucleus, bZIP17/60 and bZIP28/60 dimers activate stress‐responsive gene expression on the ERSE/UPRE. Abbreviations: bZIP, basic leucine zipper TF; Ca2+, calcium cation; ER, endoplasmic reticulum; ERSE, ER stress‐response element; GA, Golgi apparatus; IRE1, inositol requiring enzyme 1α; PM, plasma membrane; ROS, reactive oxygen species; S1P, site‐1 protease; S2P, site‐2 protease; TFs, transcription factors; UPR, unfolded protein response; UPRE, unfolded protein response element.
Paper: Heat stress response mechanisms in pollen development. Palak Chaturvedi, et al. New Phytol. 2021 Jul;231(2):571-585. PMC9292940, F2
Pathway figure: Heat stress response mechanisms in pollen development
